One subsystem of OptFlux repository model iCyp752, a genome-scale metabolic model of an organism that the file does not name: 13 reactions and 13 genes.
The model file names no subsystems; reactions are grouped by the subsystem or pathway that their identifiers have in BiGG, VMH, KEGG or MetaCyc, so a group may be only a fragment of its pathway.

1. ATP:NAD+ 2'-phosphotransferase, EC 2.7.1.23
   NAD + ATP => H+ + ADP + NADP  (cytosol)
   Genes: (PCC8801_4353) or (PCC8801_0066)

2. ATP:nicotinamide-nucleotide adenylyltransferase, EC 2.7.7.1
   H+ + ATP + Nicotinamide ribonucleotide <=> NAD + PPi  (cytosol)
   Genes: PCC8801_0270

3. Nicotinamide ribonucleotide phosphohydrolase, EC 3.1.3.5
   H2O + Nicotinamide ribonucleotide <=> H+ + Phosphate + N-Ribosylnicotinamide  (cytosol)
   Genes: PCC8801_0825

4. NADPH:NAD+ oxidoreductase (B-specific), EC 1.6.1.1, 1.6.1.2, 1.6.1.3
   NAD + NADPH => NADH + NADP  (cytosol)
   Genes: PCC8801_2896 and PCC8801_2894

5. NADP phosphatase, EC 3.1.3.-
   H2O + NADP => NAD + H+ + Phosphate  (cytosol)
   Genes: PCC8801_2318 and PCC8801_1376

6. L-aspartate oxidase, EC 1.4.3.16
   L-Aspartate + O2 => H+ + H2O2 + Iminoaspartate  (cytosol)
   Genes: PCC8801_0695

7. quinolinate synthase, EC 2.5.1.72
   Glycerone-phosphate + Iminoaspartate => 2 H2O + H+ + Phosphate + Quinolinate  (cytosol)
   Genes: PCC8801_0787

8. Nicotinate-nucleotide:pyrophosphate phosphoribosyltransferase, EC 2.4.2.19
   2 H+ + PRPP + Quinolinate => CO2 + PPi + Nicotinate ribonucleotide  (cytosol)
   Genes: PCC8801_4217

9. Nicotinate D-ribonucleotide:pyrophosphate phosphoribosyltransferase, EC 2.4.2.11
   PPi + Nicotinate ribonucleotide <=> H+ + PRPP + Niacin  (cytosol)
   Genes: PCC8801_0271

10. nicotinic acid mononucleotide pyrophosphorylase, EC 2.4.2.11
   H2O + ATP + PRPP + Niacin => ADP + Phosphate + PPi + Nicotinate ribonucleotide  (cytosol)
   Genes: PCC8801_0271

11. ATP:nicotinamide-nucleotide adenylyltransferase, EC 2.7.7.18
   H+ + ATP + Nicotinate ribonucleotide <=> PPi + Deamido-NAD  (cytosol)
   Genes: PCC8801_0270

12. Deamido-NAD+:L-glutamine amido-ligase (AMP-forming), EC 6.3.5.1
   H2O + ATP + L-Glutamine + Deamido-NAD => L-Glutamate + NAD + H+ + PPi + AMP  (cytosol)
   Genes: PCC8801_0268

13. Deamino-NAD+:ammonia ligase (AMP-forming), EC 6.3.1.5
   NH3 + ATP + Deamido-NAD => NAD + H+ + PPi + AMP  (cytosol)
   Genes: PCC8801_0268

Subsystem: Nicotinate and nicotinamide metabolism